Reactions of EC class 3.4.25 outside named pathways (BKMS-react)

1. protein + H2O = peptides
   enzyme: proteasome endopeptidase complex (EC 3.4.25.1)
   note: natural substrates, generic, protein
   ids: MetaCyc 3.4.21.10-RXN,3.4.21.100-RXN,3.4.21.102-RXN,3.4.21.106-RXN,3.4.21.107-RXN,3.4.21.108-RXN,3.4.21.112-RXN,3.4.21.117-RXN,3.4.21.118-RXN,3.4.21.12-RXN,3.4.21.19-RXN,3.4.21.20-RXN,3.4.21.25-RXN,3.4.21.26-RXN,3.4.21.34-RXN,3.4.21.35-RXN,3.4.21.36-RXN,3.4.21.37-RXN,3.4.21.39-RXN,3.4.21.48-RXN,3.4.21.49-RXN,3.4.21.50-RXN,3.4.21.57-RXN,3.4.21.59-RXN,3.4.21.61-RXN,3.4.21.62-RXN,3.4.21.63-RXN,3.4.21.64-RXN,3.4.21.65-RXN,3.4.21.66-RXN,3.4.21.67-RXN,3.4.21.70-RXN,3.4.21.71-RXN,3.4.21.76-RXN,3.4.21.78-RXN,3.4.21.79-RXN,3.4.21.80-RXN,3.4.21.81-RXN,3.4.21.82-RXN,3.4.21.87-RXN,3.4.21.90-RXN,3.4.21.91-RXN,3.4.21.93-RXN,3.4.21.94-RXN,3.4.21.96-RXN,3.4.21.97-RXN,3.4.21.99-RXN,3.4.22.1-RXN,3.4.22.10-RXN,3.4.22.15-RXN,3.4.22.16-RXN,3.4.22.17-RXN,3.4.22.2-RXN,3.4.22.27-RXN,3.4.22.3-RXN,3.4.22.30-RXN,3.4.22.31-RXN,3.4.22.32-RXN,3.4.22.33-RXN,3.4.22.34-RXN,3.4.22.35-RXN,3.4.22.37-RXN,3.4.22.38-RXN,3.4.22.39-RXN,3.4.22.41-RXN,3.4.22.42-RXN,3.4.22.43-RXN,3.4.22.44-RXN,3.4.22.46-RXN,3.4.22.50-RXN,3.4.22.51-RXN,3.4.22.6-RXN,3.4.22.67-RXN,3.4.22.7-RXN,3.4.22.8-RXN,3.4.23.1-RXN,3.4.23.12-RXN,3.4.23.16-RXN,3.4.23.18-RXN,3.4.23.19-RXN,3.4.23.2-RXN,3.4.23.20-RXN,3.4.23.21-RXN,3.4.23.22-RXN,3.4.23.23-RXN,3.4.23.24-RXN,3.4.23.25-RXN,3.4.23.26-RXN,3.4.23.27-RXN,3.4.23.28-RXN,3.4.23.29-RXN,3.4.23.3-RXN,3.4.23.30-RXN,3.4.23.31-RXN,3.4.23.32-RXN,3.4.23.34-RXN,3.4.23.40-RXN,3.4.23.41-RXN,3.4.23.42-RXN,3.4.23.44-RXN,3.4.23.5-RXN,3.4.24.1-RXN,3.4.24.11-RXN,3.4.24.12-RXN,3.4.24.15-RXN,3.4.24.17-RXN,3.4.24.18-RXN,3.4.24.20-RXN,3.4.24.21-RXN,3.4.24.22-RXN,3.4.24.23-RXN,3.4.24.24-RXN,3.4.24.25-RXN,3.4.24.27-RXN,3.4.24.28-RXN,3.4.24.29-RXN,3.4.24.30-RXN,3.4.24.31-RXN,3.4.24.33-RXN,3.4.24.34-RXN,3.4.24.35-RXN,3.4.24.36-RXN,3.4.24.37-RXN,3.4.24.38-RXN,3.4.24.39-RXN,3.4.24.40-RXN,3.4.24.41-RXN,3.4.24.42-RXN,3.4.24.43-RXN,3.4.24.44-RXN,3.4.24.45-RXN,3.4.24.46-RXN,3.4.24.47-RXN,3.4.24.48-RXN,3.4.24.49-RXN,3.4.24.50-RXN,3.4.24.51-RXN,3.4.24.52-RXN,3.4.24.53-RXN,3.4.24.54-RXN,3.4.24.55-RXN,3.4.24.6-RXN,3.4.24.60-RXN,3.4.24.61-RXN,3.4.24.62-RXN,3.4.24.63-RXN,3.4.24.65-RXN,3.4.24.66-RXN,3.4.24.67-RXN,3.4.24.69-RXN,3.4.24.72-RXN,3.4.24.73-RXN,3.4.24.74-RXN,3.4.24.76-RXN,3.4.24.77-RXN,3.4.24.83-RXN,3.4.25.1-RXN,RXN-11694,RXN-11699,RXN-12014,RXN-12015,RXN-12018,RXN0-3182,RXN0-3221,RXN0-5103,RXN0-5195; BRENDA BS365037
2. protein + ATP + H2O = peptide + ADP + phosphate
   enzyme: HslU-HslV peptidase (EC 3.4.25.2)
   note: natural substrates, generic, protein
   ids: MetaCyc RXN-11136
3. SulA + H2O = more
   enzyme: HslU-HslV peptidase (EC 3.4.25.2)
   note: natural substrates, generic
   ids: BRENDA BS362710